Eef1a1: innate immunity interactions
Curated in InnateDB. Organism: Mus musculus.

Eed physically associates with Eef1a1 (physical association). coimmunoprecipitation, stem cell, embryo, PMID 24457600